L-methionine biosynthesis via de novo pathway in Vibrio cholerae serotype O1 (strain ATCC 39315 / El Tor Inaba N16961)

Class: Amino-acid biosynthesis

Sub-pathway: L-homoserine from L-aspartate
Step 2 of 3: Aspartate-semialdehyde dehydrogenase 1, gene asd1 (VC_2036), UniProt Q9KQG2, EC 1.2.1.11
  L-aspartate 4-semialdehyde + phosphate + NADP(+) = 4-phospho-L-aspartate + NADPH + H(+) [RHEA:24284] PMID:12071715
  Regulation: Inhibited by S-methyl-L-cysteine sulfoxide in vitro, via the formation of a covalently bound cysteine at the active site Cys-134.
  Evidence for the pathway: by sequence model
Step 2 of 3: Aspartate-semialdehyde dehydrogenase 2, gene asd2 (VC_2107), UniProt P23247, EC 1.2.1.11
  L-aspartate 4-semialdehyde + phosphate + NADP(+) = 4-phospho-L-aspartate + NADPH + H(+) [RHEA:24284] PMID:12071715
  Function: Catalyzes the NADPH-dependent formation of L-aspartate-semialdehyde (L-ASA) by the reductive dephosphorylation of L-aspartyl-4-phosphate.
  Evidence for the pathway: by sequence model

Sub-pathway: L-methionine from L-homocysteine (MetE route)
Step 1 of 1: 5-methyltetrahydropteroyltriglutamate--homocysteine methyltransferase, gene metE (VC_1704), UniProt Q9KRD8, EC 2.1.1.14
  5-methyltetrahydropteroyltri-L-glutamate + L-homocysteine = tetrahydropteroyltri-L-glutamate + L-methionine [RHEA:21196]
  Cofactors: Zn(2+)
  Function: Catalyzes the transfer of a methyl group from 5-methyltetrahydrofolate to homocysteine resulting in methionine formation.
  Evidence for the pathway: by sequence model

Sub-pathway: L-methionine from L-homocysteine (MetH route)
Step 1 of 1: Methionine synthase, gene metH (VC_0390), UniProt Q9KUW9, EC 2.1.1.13
  (6S)-5-methyl-5,6,7,8-tetrahydrofolate + L-homocysteine = (6S)-5,6,7,8-tetrahydrofolate + L-methionine [RHEA:11172]
  Cofactors: methylcob(III)alamin, Zn(2+)

Sub-pathway: O-succinyl-L-homoserine from L-homoserine
Step 1 of 1: Homoserine O-succinyltransferase, gene metAS (VC_1611), UniProt Q9KRM5, EC 2.3.1.46
  L-homoserine + succinyl-CoA = O-succinyl-L-homoserine + CoA [RHEA:22008]
  Location: Cytoplasm
  Evidence for the pathway: by sequence model
